phenylhydrazonopyrazolone sulfonate 1
Homo sapiens, Comparative Toxicogenomics Database, MeSH C529675

Phenylhydrazonopyrazolone sulfonate 1 results in increased expression of protein:
- EGFR (PMID 29794138)

Interactions in context:
- phenylhydrazonopyrazolone sulfonate 1 promotes the reaction [ARSB protein affects the activity of PTPN11 protein] (PMID 29794138)
- phenylhydrazonopyrazolone sulfonate 1 promotes the reaction [ARSB protein affects the expression of EGFR mRNA] (PMID 29794138)
